Pathway figure: Examples of protein ubiquitination and their roles in ovarian cancer
Paper: Regulation of ovarian cancer by protein post-translational modifications. Qiugang Zhu, et al. Front Oncol. 2024;14(NA). PMC11638062, F2
Automatic matches of the figure's words to Homo sapiens gene names (unchecked): SOX6, FBXO6, FBXO2, RNASET2, SUN2, FBXO16, CUL3, TRPM7, PSMD14, ARHGAP26, HIF1A

Caption: Examples of protein ubiquitination and their roles in ovarian cancer. (A) SOX6 promotes the expression of FBXO2, which functions as an E3 ligase to target the glycosylated SUN2 for ubiquitination-mediated degradation, thereby preventing cell apoptosis and promoting cell proliferation. (B) FBXO6-mediated RNASET2 ubiquitination and degradation facilitate the development of OC. (C) FBXO16-mediated hnRNPL ubiquitination and degradation inhibit multiple oncogenic signaling, thereby acting as a tumor suppressor in OC. (D) SMURF1-mediated ubiquitination and degradation of ARHGAP26 contribute to the progression of OC via the β-catenin pathway. (E) CUL3-mediated ubiquitination and degradation of BECN1 inhibit autophagic flux and subsequently lead to OC progression. (F) TRPM7 knockdown modulates glucose metabolic reprogramming to inhibit the OC growth by enhancing AMPK activation to promote HIF-1α degradation. (G) The deubiquitinase PSMD14 removes the K63-linked ubiquitin chains from PKM2, downregulates the ratio of PKM2 tetramers to dimers and monomers, and subsequently reduces pyruvate kinase activity and induces nuclear translocation of PKM2, contributing to glycolysis and oncogene expression
